EC 1.1.1.148: estradiol 17alpha-dehydrogenase

Class: Oxidoreductases (EC 1.-.-.-) > Acting on the CH-OH group of donors (EC 1.1.-.-) > With NAD(+) or NADP(+) as acceptor (EC 1.1.1.-)
Reaction catalysed:
- 17alpha-estradiol + NAD(+) = estrone + NADH + H(+)
- 17alpha-estradiol + NADP(+) = estrone + NADPH + H(+)
Rhea reactions: 17alpha-estradiol + NAD(+) = estrone + NADH + H(+) (RHEA:16701); 17alpha-estradiol + NADP(+) = estrone + NADPH + H(+) (RHEA:16705)
